OptFlux repository model iNJ661m: Ubiquinone Metabolism
Organism: Mycobacterium tuberculosis H37Rv
18 reactions and 21 genes.

- chorismate => Isochorismate in the cytoplasm. Isochorismate Synthase, encoded by entC.
- 2-Oxoglutarate + H + Thiamine-diphosphate => CO2 + Succinate-semialdehyde-thiamin-diphosphate-anion in the cytoplasm. 2 oxoglutarate decarboxylase (EC 4.1.1.71), encoded by menD.
- 2 O2 + phthiocol-reduced => 2 H + 2 Superoxide-anion + phthiocol-oxidized in the cytoplasm. phthiocol oxygenase, no gene assigned.
- Nicotinamide-adenine-dinucleotide + phthiocol-reduced <=> H + Nicotinamide-adenine-dinucleotide-reduced + phthiocol-oxidized in the cytoplasm. phthiocol reductase NAD, no gene assigned.
- 1-4-Dihydroxy-2-naphthoate + 3 H + 2 Nicotinamide-adenine-dinucleotide-reduced => 2 H2O + menadione + 2 Nicotinamide-adenine-dinucleotide in the cytoplasm. menadione synthase, no gene assigned.
- H + menadione + Nicotinamide-adenine-dinucleotide-phosphate-reduced + O2 => H2O + Nicotinamide-adenine-dinucleotide-phosphate + phthiocol-oxidized in the cytoplasm. phthiocol synthesis, no gene assigned.
- Nicotinamide-adenine-dinucleotide-phosphate + phthiocol-reduced <=> H + Nicotinamide-adenine-dinucleotide-phosphate-reduced + phthiocol-oxidized in the cytoplasm. phthiocol reductase NAD, no gene assigned.
- 1-4-Dihydroxy-2-naphthoate + 3 H + 2 Nicotinamide-adenine-dinucleotide-phosphate-reduced => 2 H2O + menadione + 2 Nicotinamide-adenine-dinucleotide-phosphate in the cytoplasm. menadione synthase, no gene assigned.
- H + Menaquinone-8 + Nicotinamide-adenine-dinucleotide-reduced => Menaquinol-8 + Nicotinamide-adenine-dinucleotide in the cytoplasm. NADH dehydrogenase menaquinone 8 0 protons, encoded by Rv0082 and nuoA and nuoB and nuoC and nuoD and nuoE and nuoF and nuoH and nuoI and nuoJ and nuoK and nuoL and nuoM and nuoN.
- 2-Demethylmenaquinone-8 + H + Nicotinamide-adenine-dinucleotide-reduced => 2-Demethylmenaquinol-8 + Nicotinamide-adenine-dinucleotide in the cytoplasm. NADH dehydrogenase demethylmenaquinone 8 0 protons, encoded by Rv0082 and nuoA and nuoB and nuoC and nuoD and nuoE and nuoF and nuoH and nuoI and nuoJ and nuoK and nuoL and nuoM and nuoN.
- 2-Succinyl-6-hydroxy-2-4-cyclohexadiene-1-carboxylate => H2O + o-Succinylbenzoate in the cytoplasm. O succinylbenzoate CoA synthase (EC 4.2.1.113), encoded by menC.
- ATP + Coenzyme-A + o-Succinylbenzoate => AMP + Diphosphate + O-Succinylbenzoyl-CoA in the cytoplasm. o succinylbenzoate CoA ligase (EC 6.2.1.26), encoded by menE.
- O-Succinylbenzoyl-CoA => Coenzyme-A + 1-4-Dihydroxy-2-naphthoate in the cytoplasm. naphthoate synthase (EC 4.1.3.36), encoded by menB.
- 1-4-Dihydroxy-2-naphthoate + all-trans-Octaprenyl-diphosphate => 2-Demethylmenaquinone-8 + CO2 + H + Diphosphate in the cytoplasm. 1 4 dihydroxy 2 naphthoate octaprenyltransferase, encoded by menA.
- 2-Demethylmenaquinone-8 + S-Adenosyl-L-methionine + H => S-Adenosyl-L-homocysteine + Menaquinol-8 in the cytoplasm. S adenosylmethione2 demthylmenaquinone methyltransferase menaquinone 8, encoded by menH.
- 2-Demethylmenaquinone-8 + S-Adenosyl-L-methionine => S-Adenosyl-L-homocysteine + H + Menaquinone-8 in the cytoplasm. S adenosylmethione2 demethylmenaquinone methyltransferase, no gene assigned.
- 1-4-Dihydroxy-2-naphthoate + all-trans-Octaprenyl-diphosphate => 2-Demethylmenaquinone-6 + CO2 + H + Diphosphate in the cytoplasm. 1 4 dihydroxy 2 naphthoate octaprenyltransferase, encoded by menA.
- 2-Demethylmenaquinone-6 + S-Adenosyl-L-methionine => S-Adenosyl-L-homocysteine + H + Menaquinone-6 in the cytoplasm. S adenosylmethione, no gene assigned.